EC 1.1.1.49: glucose-6-phosphate dehydrogenase (NADP+) (BRENDA) (part 6 of 8)
Reaction: D-glucose 6-phosphate + NADP+ = 6-phospho-D-glucono-1,5-lactone + NADPH + H+

Protein in Sus scrofa: 2 isoenzymes [Cho 1990]
Natural substrates and products in Sus scrofa: D-glucose 6-phosphate + H2O + NADP+ -> D-gluconate 6-phosphate + NADPH + H+ [Cho 1990]
Substrates and products in Sus scrofa: 6-phosphonogluconate + NADPH -> ? (isoenzyme II) [Cho 1990]; D-galactose 6-phosphate + NAD(P)+ -> D-galactonate 6-phosphate + NADH [Cho 1990]; both isoenzymes show no activity with glucose and NAD+, isoenzyme I shows no activity with 6-phosphonogluconate [Cho 1990]
Cofactors in Sus scrofa: NADP+ (absolute specificity) [Cho 1990]
Metals and ions in Sus scrofa: Ca2+ (activation) [Cho 1990]; Mg2+ (activation) [Cho 1990]; no metal ions necessary [Cho 1990]
Inhibitors (-) in Sus scrofa: ATP [Cho 1990]; EDTA (slightly) [Cho 1990]; NADPH [Cho 1990]; palmitoyl-CoA (leads to dissociation of active tetramers to inactive dimers) [Cho 1990]; Zn2+ [Cho 1990]
KM in Sus scrofa: 0.006-0.008 mM for NADP+ (isoenzymes I and II, with glucose 6-phosphate) [Cho 1990]; 0.023 mM for NADPH (isoenzyme II, with 6-phosphonogluconate 0.1 mM) [Cho 1990]; 0.046-0.047 mM for D-galactose 6-phosphate (isoenzyme I) [Cho 1990]; 0.051 mM for D-galactose 6-phosphate (isoenzyme II) [Cho 1990]; 0.056 mM for D-glucose 6-phosphate (isoenzyme II) [Cho 1990]; 0.167 mM for D-glucose 6-phosphate (isoenzyme I) [Cho 1990]; 0.279 mM for 6-phosphonogluconate (isoenzyme II) [Cho 1990]
Specific activity in Sus scrofa: 50 µmol/min/mg (purified isoenzyme I) [Cho 1990]; 201 µmol/min/mg (purified isoenzyme II) [Cho 1990]
Localisation in Sus scrofa: cytosol [Cho 1990]; mitochondrion [Cho 1990]
Source tissue in Sus scrofa: brain [Cho 1990]
Subunits in Sus scrofa: tetramer (4 * 57000, SDS-PAGE) [Cho 1990]
Molecular weight in Sus scrofa: 57000 Da (4 * 57000, SDS-PAGE) [Cho 1990]; 220000 Da (isoenzymes I and II, gel filtration) [Cho 1990]
Purification in Sus scrofa: isoenzymes I and II [Cho 1990]

Protein in Pisum sativum: studied in [Fickenscher 1986]; L. cv. Lincoln [Corpas 1998]
Natural substrates and products in Pisum sativum: D-glucose 6-phosphate + H2O + NADP+ -> D-gluconate 6-phosphate + NADPH + H+ (product: 6-phosphoglucono-delta-lactone) [Fickenscher 1986]; D-glucose 6-phosphate + NADP+ -> D-glucono-1,5-lactone 6-phosphate + NADPH + H+ (oxidative enzyme of pentose phosphate pathway) [Corpas 1998]
Substrates and products in Pisum sativum: D-glucose 6-phosphate + NADP+ -> D-glucono-1,5-lactone 6-phosphate + NADPH + H+ [Corpas 1998]
Cofactors in Pisum sativum: NADP+ [Corpas 1998]
Inhibitors (-) in Pisum sativum: NADPH [Fickenscher 1986]; DTT (1 mM, 2 h, 20% loss of activity in the first 15 min and then the enzyme activity remains steady throughout the incubation) [Corpas 1998]
KM in Pisum sativum: 0.1073 mM for D-glucose 6-phosphate (pH 7.6, 25°C) [Corpas 1998]
Localisation in Pisum sativum: cytoplasm [Fickenscher 1986]; cytosol [Fickenscher 1986]; chloroplast (matrix) [Corpas 1998]; peroxisome (matrix) [Corpas 1998]; thylakoid membrane [Corpas 1998]
Source tissue in Pisum sativum: leaf [Fickenscher 1986, Corpas 1998]
Subunits in Pisum sativum: tetramer (4 * 60000, SDS-PAGE) [Fickenscher 1986]; ? * 56000, SDS-PAGE [Corpas 1998]
Molecular weight in Pisum sativum: 60000 Da (4 * 60000, SDS-PAGE) [Fickenscher 1986]; 240000 Da (gel filtration) [Fickenscher 1986]; 56000 Da (? * 56000, SDS-PAGE) [Corpas 1998]
pI in Pisum sativum: 4.85 (isoelectric focusing, pH-gradient: 3.5-7.0, three isoforms with pI: 5.5, 5.3 and 4.85) [Corpas 1998]; 5.3 (isoelectric focusing, pH-gradient: 3.5-7.0, three isoforms with pI: 5.5, 5.3 and 4.85) [Corpas 1998]; 5.5 (isoelectric focusing, pH-gradient: 3.5-7.0, three isoforms with pI: 5.5, 5.3 and 4.85) [Corpas 1998]
Thermal stability in Pisum sativum: 25 °C (half-life: 15 min) [Fickenscher 1986]
Names used in Pisum sativum: G6PDH [Corpas 1998]

Protein in Taenia crassiceps: studied in [Rendon 2008]
Substrates and products in Taenia crassiceps: D-glucose 6-phosphate + NAD+ -> D-glucono-1,5-lactone 6-phosphate + NADH + H+ [Rendon 2008]; D-glucose 6-phosphate + NADP+ -> D-glucono-1,5-lactone 6-phosphate + NADPH + H+ (random bi bi sequential mechanism in rapid equilibrium) [Rendon 2008]
Metals and ions in Taenia crassiceps: no essential requirement for divalent cations [Rendon 2008]
Inhibitors (-) in Taenia crassiceps: 6-phosphogluconate [Rendon 2008]; glucosamine 6-phosphate (parabolic inhibition) [Rendon 2008]; NADPH [Rendon 2008]
Ki in Taenia crassiceps: 0.00195 mM for NADPH (Kis, variable substrate NADP+) [Rendon 2008]; 0.0136 mM for 6-phosphogluconate (Kis, variable substrate D-glucose 6-phosphate) [Rendon 2008]; 0.0378 mM for NADPH (Kis, variable substrate D-glucose 6-phosphate) [Rendon 2008]; 0.279 mM for NADPH (Kii, variable substrate D-glucose 6-phosphate) [Rendon 2008]; 13.8 mM for glucosamine 6-phosphate (Kis, variable substrate: NADP+) [Rendon 2008]; 35.1 mM for glucosamine 6-phosphate (Kii, variable substrate: NADP+) [Rendon 2008]
KM in Taenia crassiceps: 0.0013 mM for NADP+ (25°C, pH 7.8) [Rendon 2008]; 0.014 mM for D-glucose 6-phosphate (25°C, pH 7.8) [Rendon 2008]
kcat in Taenia crassiceps: 34 s-1 for NADP+ (25°C) [Rendon 2008]; 34 s-1 for D-glucose 6-phosphate (25°C) [Rendon 2008]
Specific activity in Taenia crassiceps: 33.8 µmol/min/mg (25°C, pH 7.8, substrates: D-glucose 6-phosphate and NADP+) [Rendon 2008]; 67.6 µmol/min/mg (39°C, pH 7.8, substrates: D-glucose 6-phosphate and NADP+) [Rendon 2008]
Source tissue in Taenia crassiceps: larva [Rendon 2008]
Subunits in Taenia crassiceps: dimer (2 * 61000) [Rendon 2008]
Molecular weight in Taenia crassiceps: 61000 Da (2 * 61000) [Rendon 2008]; 134000 Da (gel filtration) [Rendon 2008]
pH optimum in Taenia crassiceps: 6.7-7.8 [Rendon 2008]
pI in Taenia crassiceps: 4.5 [Rendon 2008]

Protein in Alburnus tarichi: 1811 [Ciftci 2007]
Inhibitors (-) in Alburnus tarichi: amoxicillin [Ciftci 2007]; Ciprofloxacin [Ciftci 2007]; KMnO4 [Ciftci 2007]; nidazole [Ciftci 2007]; sulfanilacetamide [Ciftci 2007]; sulfanilamide [Ciftci 2007]; Vancomycin [Ciftci 2007]
Ki in Alburnus tarichi: 0.0002 mM for KMnO4 (25°C, pH 8.5) [Ciftci 2007]; 0.032 mM for sulfanilacetamide (25°C, pH 8.5) [Ciftci 2007]; 0.037 mM for sulfanilamide (25°C, pH 8.5) [Ciftci 2007]; 1.178 mM for nidazole (25°C, pH 8.5) [Ciftci 2007]; 1.88 mM for Vancomycin (25°C, pH 8.5) [Ciftci 2007]; 2.26 mM for Ciprofloxacin (25°C, pH 8.5) [Ciftci 2007]; 643.5 mM for amoxicillin (25°C, pH 8.5) [Ciftci 2007]
IC50 in Alburnus tarichi: 0.001 mM for KMnO4 (25°C, pH 8.5) [Ciftci 2007]; 0.075 mM for sulfanilacetamide (25°C, pH 8.5) [Ciftci 2007]; 0.119 mM for sulfanilamide (25°C, pH 8.5) [Ciftci 2007]; 1.15 mM for nidazole (25°C, pH 8.5) [Ciftci 2007]; 1.18 mM for Vancomycin (25°C, pH 8.5) [Ciftci 2007]; 7.69 mM for Ciprofloxacin (25°C, pH 8.5) [Ciftci 2007]; 1007 mM for amoxicillin (25°C, pH 8.5) [Ciftci 2007]
Source tissue in Alburnus tarichi: liver [Ciftci 2007]

Protein in Meleagris gallopavo: turkey [Yilmaz 2003]
Natural substrates and products in Meleagris gallopavo: D-glucose 6-phosphate + NADP+ -> D-glucono-1,5-lactone 6-phosphate + NADPH + H+ (key enzyme of the pentose phosphate pathway) [Yilmaz 2003]
Substrates and products in Meleagris gallopavo: D-glucose 6-phosphate + NADP+ -> D-glucono-1,5-lactone 6-phosphate + NADPH + H+ [Yilmaz 2003]
Cofactors in Meleagris gallopavo: NADP+ [Yilmaz 2003]
Inhibitors (-) in Meleagris gallopavo: ATP (weak, noncompetitive inhibition) [Yilmaz 2003]; NADH (noncompetitive) [Yilmaz 2003]; NADPH (competitive) [Yilmaz 2003]
Ki in Meleagris gallopavo: 0.112 mM for NADH (pH 8.0, 25°C) [Yilmaz 2003]; 0.161 mM for NADPH (pH 8.0, 25°C) [Yilmaz 2003]; 16.61 mM for ATP (pH 8.0, 25°C) [Yilmaz 2003]
KM in Meleagris gallopavo: 0.017 mM for NADP+ (pH 8.0, 25°C) [Yilmaz 2003]; 0.05 mM for D-glucose 6-phosphate (pH 8.0, 25°C) [Yilmaz 2003]
Specific activity in Meleagris gallopavo: 44.16 µmol/min/mg (purified enzyme) [Yilmaz 2003]
Source tissue in Meleagris gallopavo: erythrocyte [Yilmaz 2003]
Subunits in Meleagris gallopavo: monomer (1 x 73180, SDS-PAGE) [Yilmaz 2003]
Molecular weight in Meleagris gallopavo: 75000 Da (gel filtration) [Yilmaz 2003]
pH optimum in Meleagris gallopavo: 9 [Yilmaz 2003]
Temperature optimum in Meleagris gallopavo: 50 °C [Yilmaz 2003]
Purification in Meleagris gallopavo: rapid procedure, 1.58fold by ammonium sulfate precipitation and ADP resin chromatography [Yilmaz 2003]
Names used in Meleagris gallopavo: G6PD [Yilmaz 2003]; glucose-6-phosphate dehydrogenase [Yilmaz 2003]

Protein in Solanum tuberosum: 4 weeks-old plants, isozymes in plastid, P1 and P2, and cytosol [Hauschild 2003]
Natural substrates and products in Solanum tuberosum: D-glucose 6-phosphate + NADP+ -> D-glucono-1,5-lactone 6-phosphate + NADPH + H+ (differential regulation of isozymes, the cytosolic enzyme is regulated by sugar availability at transcriptional level, while the plastidic isozymes are regulated by redox mechanism) [Hauschild 2003]
Substrates and products in Solanum tuberosum: D-glucose 6-phosphate + NADP+ -> D-glucono-1,5-lactone 6-phosphate + NADPH + H+ [Hauschild 2003]
Cofactors in Solanum tuberosum: NADP+ [Hauschild 2003]
Metals and ions in Solanum tuberosum: no effect on cytosolic isozyme by H2O2, FeCl3, NH4Cl, NaNO2, NaNO3, sulfate or endothall, okadaic acid and NaF [Hauschild 2003]; nitrate (activates plastidic isozymes by 10fold by direct action on the enzyme) [Hauschild 2003]; nitrite (activates plastidic isozymes by 10fold by direct action on the enzyme) [Hauschild 2003]; sulfate (activates plastidic isozymes by 10fold by direct action on the enzyme) [Hauschild 2003]
Activators (+) in Solanum tuberosum: light and metabolizable sugars induce the cytosolic isozyme by increased de novo protein synthesis, while the plastidic isozymes are unaffected [Hauschild 2003]; paraquat (activates plastidic isozymes by 10fold by direct action on the enzyme, no activation of the cytosolic isozyme) [Hauschild 2003]
Inhibitors (-) in Solanum tuberosum: 3-(3,4-dichlorophenyl)-1,1'-dimethyl urea (cytosolic isozyme, inhibition by uncoupling of photosynthetic electron transport) [Hauschild 2003]; cycloheximide [Hauschild 2003]; the cytosolic isoyzme is not affected by osmotic change, phosphate sequestration, or ocidative stress [Hauschild 2003]
Specific activity in Solanum tuberosum: assay under nitrogen atmosphere [Hauschild 2003]
Localisation in Solanum tuberosum: cytosol [Hauschild 2003]; plastid (plastidic isozymes P1 and P2 are regulated by redox regulation) [Hauschild 2003]
Source tissue in Solanum tuberosum: leaf [Hauschild 2003]
pH optimum in Solanum tuberosum: 8 (assay at) [Hauschild 2003]
Cloning in Solanum tuberosum: cytosolic isozyme, DNA sequence determination, expression in Escherichia coli [Hauschild 2003]
Names used in Solanum tuberosum: G6PDH [Hauschild 2003]; glucose-6-phosphate dehydrogenase [Hauschild 2003]

Protein in Koliella antarctica: isolated from a sea water sample collected at the Terra Nova Bay, Ross Sea, Antarctica [Ferrara 2013]
Natural substrates and products in Koliella antarctica: D-glucose 6-phosphate + NADP+ -> D-glucono-1,5-lactone 6-phosphate + NADPH + H+ [Ferrara 2013]
Cofactors in Koliella antarctica: NADP+ [Ferrara 2013]
Metals and ions in Koliella antarctica: Mg2+ (required) [Ferrara 2013]
Inhibitors (-) in Koliella antarctica: DTT [Ferrara 2013]; Thioredoxin f (from chloroplasts) [Ferrara 2013]
KM in Koliella antarctica: hyperbolic kinetics versus D-glucose 6-phosphate [Ferrara 2013]; 0.077 mM for NADP+ (pH 8.0, 25°C) [Ferrara 2013]; 0.44 mM for D-glucose 6-phosphate (pH 8.0, 25°C) [Ferrara 2013]
Specific activity in Koliella antarctica: 0.346 µmol/min/mg (crude extract, pH 8.0, 25°C) [Ferrara 2013]
Source tissue in Koliella antarctica: cultivated at 10°C under continuous illumination [Ferrara 2013]
Subunits in Koliella antarctica: homotetramer (4 * 68400, SDS-PAGE) [Ferrara 2013]
Molecular weight in Koliella antarctica: 68400 Da (4 * 68400, SDS-PAGE) [Ferrara 2013]; 274000 Da [Ferrara 2013]
pH optimum in Koliella antarctica: 8 (assay at) [Ferrara 2013]
Temperature optimum in Koliella antarctica: 35 °C [Ferrara 2013]
Temperature range in Koliella antarctica: 10-50 °C [Ferrara 2013]
Purification in Koliella antarctica: native enzyme 90fold by anion exchange and affinity chromatography [Ferrara 2013]
Names used in Koliella antarctica: G6PDH [Ferrara 2013]; glucose 6-phosphate dehydrogenase [Ferrara 2013]

Protein in Priestia megaterium: studied in [Holmes 1970]; strain ATCC 19213 [Palop 1998]
Substrates and products in Priestia megaterium: D-glucose 6-phosphate + NADP+ -> D-glucono-1,5-lactone 6-phosphate + NADPH + H+ [Palop 1998]
Cofactors in Priestia megaterium: NADP+ [Holmes 1970, Palop 1998]
Metals and ions in Priestia megaterium: Mg2+ (is markedly stimulated by (but not absolutely dependent upon) Mg2+) [Holmes 1970]; Mn2+ (is markedly stimulated by (but not absolutely dependent upon) Mn2+) [Holmes 1970]
Inhibitors (-) in Priestia megaterium: not inhibited by ATP, phosphate, or Mg2+ [Holmes 1970]; cumene hydroperoxide (1% residual activity after treatment with 17 mM cumene hydroperoxide at 50°C and pH 7 for 2 h) [Palop 1998]; hydrogen peroxide (inhibitory at 0.25%, at pH 7) [Palop 1998]; peracetic acid (1% residual activity after treatment with 4 mM peracetic acid at 25°C and pH 7 for 15 min) [Palop 1998]; tert-butyl hydroperoxide (1% residual activity after treatment with 290 mM tert-butyl hydroperoxide at 50°C and pH 7 for 3 h) [Palop 1998]
pH optimum in Priestia megaterium: 5 (in 0.05 M sodium citrate buffer) [Holmes 1970]; 10 (in 0.5 M glycine-KOH buffer) [Holmes 1970]
pH stability in Priestia megaterium: 8-10.5 (the enzyme displays a peak of activity at pH 10 in glycine-KOH buffer and is half-maximally active in this buffer at pH 8 and at pH 10.5) [Holmes 1970]
Thermal stability in Priestia megaterium: 30 °C (activity is increased 2-3fold by heating at 25°C (either at pH 10 in 0.5 M glycine KOH buffer or at pH 5 in 0.05 M sodium citrate buffer) prior to assay, the stimulation is reversed by chilling to 0°C but is not reversed at temperatures between 20°C and 30°C) [Holmes 1970]; 80 °C (very sensitive to moist heat at 80°C) [Palop 1998]
Names used in Priestia megaterium: D-glucose-6-phosphate:NADP oxidoreductase [Holmes 1970]; NADP-glucose-6-phosphate dehydrogenase [Holmes 1970, Palop 1998]; G6PDH [Palop 1998]

Protein in Cryptococcus neoformans: studied in [Niehaus 1994]
Natural substrates and products in Cryptococcus neoformans: D-glucose 6-phosphate + H2O + NADP+ -> D-gluconate 6-phosphate + NADPH + H+ [Niehaus 1994]
Substrates and products in Cryptococcus neoformans: D-glucose + NAD(P)+ -> D-gluconate + NAD(P)H (activity only with dimethylsulfoxide added by 40% (v/v)) [Niehaus 1994]
Cofactors in Cryptococcus neoformans: NADP+ (absolute specificity) [Niehaus 1994]
Inhibitors (-) in Cryptococcus neoformans: 2'-phosphoadenosine 5'-diphosphoribose [Niehaus 1994]; ADP [Niehaus 1994]; AMP (only 2'-AMP) [Niehaus 1994]; Cd2+ [Niehaus 1994]; NADPH [Niehaus 1994]; Zn2+ [Niehaus 1994]
KM in Cryptococcus neoformans: 0.0016 mM for NADP+ [Niehaus 1994]; 0.024 mM for D-glucose 6-phosphate [Niehaus 1994]
Specific activity in Cryptococcus neoformans: 50 µmol/min/mg [Niehaus 1994]
Subunits in Cryptococcus neoformans: ? * 50000 SDS-PAGE [Niehaus 1994]
Molecular weight in Cryptococcus neoformans: 50000 Da (? * 50000 SDS-PAGE) [Niehaus 1994]
pH optimum in Cryptococcus neoformans: 7.8 [Niehaus 1994]
pH range in Cryptococcus neoformans: 6.5-8.5 [Niehaus 1994]
Organic solvents in Cryptococcus neoformans: dimethylsulfoxide (substrate glucose and 40% DMSO (v/v): 10% remaining enzyme activity in HEPES buffer, 20% remaining enzyme activity in phosphate buffer) [Niehaus 1994]

Protein in Nicotiana tabacum: var. Samsun, resistant SNN cultivar and susceptible Xanthi cultivar [Scharte 2009]
Substrates and products in Nicotiana tabacum: D-glucose 6-phosphate + NADP+ -> D-glucono-1,5-lactone 6-phosphate + NADPH + H+ [Scharte 2009]; transgenic (previously susceptible) lines overexpressing G6PDH-encoding gene, displaying high NADPH tolerance engineered for cytosolic expression, show early oxidative bursts, callose deposition, and changes in metabolic parameter [Scharte 2009]
Cofactors in Nicotiana tabacum: NADP+ [Scharte 2009]
Activators (+) in Nicotiana tabacum: after pathogen infection with Phytophthora nicotianae, G6PDH activity rises 2 to 3fold in leaves of a resistant, but not of a susceptible, tobacco cultivar [Scharte 2009]
Inhibitors (-) in Nicotiana tabacum: glucosamine 6-phosphate (competitive G6PDH inhibitor) [Scharte 2009]; NADPH [Scharte 2009]; RNAi (suppression of endogenous cytosolic G6PDH isoforms result in highly uniform defense responses and also enhanced drought tolerance and flowering) [Scharte 2009]
Ki in Nicotiana tabacum: 0.05 mM for NADPH (G6PDH activity extracted from source leaves of wild-type tobacco Xanthi cultivars) [Scharte 2009]; 0.051 mM for NADPH (G6PDH activity extracted from source leaves of wild-type tobacco SNN cultivars) [Scharte 2009]
KM in Nicotiana tabacum: 0.041 mM for NADP+ (G6PDH activity extracted from source leaves of wild-type tobacco SNN cultivars) [Scharte 2009]; 0.041 mM for NADP+ (G6PDH activity extracted from source leaves of wild-type tobacco Xanthi cultivars) [Scharte 2009]; 0.24 mM for D-glucose 6-phosphate (G6PDH activity extracted from source leaves of wild-type tobacco SNN cultivars) [Scharte 2009]; 0.25 mM for D-glucose 6-phosphate (G6PDH activity extracted from source leaves of wild-type tobacco Xanthi cultivars) [Scharte 2009]
Localisation in Nicotiana tabacum: cytosol (cytosolic G6PDH seems to be a crucial factor for the outcome of plant defense responses) [Scharte 2009]
Source tissue in Nicotiana tabacum: leaf [Scharte 2009]
Names used in Nicotiana tabacum: G6PDH [Scharte 2009]

Protein in Cyberlindnera jadinii: studied in [Engel 1969, Chilla 1973, Domagk 1975]
Natural substrates and products in Cyberlindnera jadinii: D-glucose 6-phosphate + H2O + NADP+ <=> D-gluconate 6-phosphate + NADPH + H+ (product: 6-phosphoglucono-delta-lactone) [Engel 1969, Chilla 1973, Domagk 1975]
Cofactors in Cyberlindnera jadinii: NADP+ [Engel 1969, Chilla 1973]; NADPH [Engel 1969, Chilla 1973]
Metals and ions in Cyberlindnera jadinii: Mg2+ (required) [Domagk 1975]
Inhibitors (-) in Cyberlindnera jadinii: pyridoxal 5'-phosphate [Engel 1969, Domagk 1975]; ATP [Domagk 1975]; NADPH [Domagk 1975]; phosphate [Domagk 1975]
KM in Cyberlindnera jadinii: 0.067 mM for NADP+ [Engel 1969]; 0.23 mM for D-glucose 6-phosphate [Engel 1969]
Source tissue in Cyberlindnera jadinii: liver [Chilla 1973]
Molecular weight in Cyberlindnera jadinii: 103000-110000 Da (gel filtration) [Engel 1969, Chilla 1973, Domagk 1975]
pH optimum in Cyberlindnera jadinii: 9.1 [Engel 1969]; 9.2 [Chilla 1973]
Temperature optimum in Cyberlindnera jadinii: 25 °C (assay at) [Engel 1969, Chilla 1973, Domagk 1975]

Protein in Neurospora crassa: studied in [Scott 1975]
Natural substrates and products in Neurospora crassa: D-glucose 6-phosphate + H2O + NADP+ <=> D-gluconate 6-phosphate + NADPH + H+ (product: 6-phosphoglucono-delta-lactone) [Scott 1975]
Cofactors in Neurospora crassa: NADP+ [Scott 1975]; NADPH [Scott 1975]
KM in Neurospora crassa: 0.012 mM for NADP+ [Scott 1975]; 0.037 mM for D-glucose 6-phosphate [Scott 1975]
Source tissue in Neurospora crassa: mycelium [Scott 1975]
Subunits in Neurospora crassa: dimer (2 * 57000, SDS-PAGE) [Scott 1975]; tetramer (4 * 57000, SDS-PAGE) [Scott 1975]
Molecular weight in Neurospora crassa: 57000 Da (2 * 57000, SDS-PAGE) [Scott 1975]; 57000 Da (4 * 57000, SDS-PAGE) [Scott 1975]; 103000-110000 Da (gel electrophoresis) [Scott 1975]; 206000 Da (gel electrophoresis) [Scott 1975]
pH optimum in Neurospora crassa: 7.4-8.2 [Scott 1975]
pH range in Neurospora crassa: 7.4-8.2 [Scott 1975]
Temperature optimum in Neurospora crassa: 25 °C (assay at) [Scott 1975]

Protein in [Candida] boidinii: studied in [Kato 1979]
Natural substrates and products in [Candida] boidinii: D-glucose 6-phosphate + H2O + NADP+ <=> D-gluconate 6-phosphate + NADPH + H+ (product: 6-phosphoglucono-delta-lactone) [Kato 1979]
Cofactors in [Candida] boidinii: NADP+ [Kato 1979]; NADPH [Kato 1979]
Inhibitors (-) in [Candida] boidinii: AMP [Kato 1979]; glyceraldehyde 3-phosphate [Kato 1979]; GTP [Kato 1979]; NADPH [Kato 1979]
Subunits in [Candida] boidinii: dimer (2 * 61000, SDS gel electrophoresis) [Kato 1979]
Molecular weight in [Candida] boidinii: 61000 Da (2 * 61000, SDS gel electrophoresis) [Kato 1979]; 118000-120000 Da (gel filtration) [Kato 1979]
pH optimum in [Candida] boidinii: 8-9 [Kato 1979]
Temperature optimum in [Candida] boidinii: 55 °C [Kato 1979]
pH stability in [Candida] boidinii: 6-10.5 (stable at 5°C for 48 h) [Kato 1979]
Thermal stability in [Candida] boidinii: 5 °C (48 h) [Kato 1979]
Storage in [Candida] boidinii: 5°C, pH 6.0-10.5, stable for 48 h [Kato 1979]

Protein in Aquifex aeolicus: gene gsdA [Iyer 2002]
Natural substrates and products in Aquifex aeolicus: D-glucose 6-phosphate + NADP+ -> D-glucono-1,5-lactone 6-phosphate + NADPH + H+ [Iyer 2002]
Cofactors in Aquifex aeolicus: NAD+ [Iyer 2002]; NADP+ (preferred cofactor, 20.4fold higher activity at 40°C and 5.7fold at 70°C than with NAD+) [Iyer 2002]
KM in Aquifex aeolicus: 0.063 mM for D-glucose 6-phosphate (70°C, recombinant enzyme, with NADP+) [Iyer 2002]
Subunits in Aquifex aeolicus: dimer (2 * 55000, SDS-PAGE) [Iyer 2002]; modeling of subunit interface reveals the importance of cysteine residues for oligomeric integrity [Iyer 2002]
Molecular weight in Aquifex aeolicus: 55000 Da (2 * 55000, SDS-PAGE) [Iyer 2002]
Temperature optimum in Aquifex aeolicus: 90 °C [Iyer 2002]
Thermal stability in Aquifex aeolicus: 90 °C (half-life: 24 h) [Iyer 2002]; 100 °C (half-life: 12 h) [Iyer 2002]
Cloning in Aquifex aeolicus: overexpression in Escherichia coli as His-tagged enzyme [Iyer 2002]
Purification in Aquifex aeolicus: recombinant His-tagged enzyme from Escherichia coli, to homogeneity by heat precipitation, and nickel affinity chromatography [Iyer 2002]
Names used in Aquifex aeolicus: G6PDH [Iyer 2002]; glucose-6-phosphate dehydrogenase [Iyer 2002]

Protein in Meyerozyma guilliermondii: studied in [Gurpilhares 2006, Gurpilhares 2015]
Natural substrates and products in Meyerozyma guilliermondii: D-glucose 6-phosphate + NADP+ -> D-glucono-1,5-lactone 6-phosphate + NADPH + H+ [Gurpilhares 2006]; D-glucose 6-phosphate + NADP+ -> 6-phospho-D-glucono-1,5-lactone + NADPH + H+ [Gurpilhares 2015]
Cofactors in Meyerozyma guilliermondii: NADP+ [Gurpilhares 2006, Gurpilhares 2015]
KM in Meyerozyma guilliermondii: 0.05 mM for D-glucose 6-phosphate (purified enzyme, at pH 7.5 and 70°C) [Gurpilhares 2015]; 1.98 mM for NADP+ (purified enzyme, at pH 7.5 and 70°C) [Gurpilhares 2015]
Specific activity in Meyerozyma guilliermondii: 0.64 µmol/min/mg (crude enzyme in optimized culture) [Gurpilhares 2006]
Source tissue in Meyerozyma guilliermondii: fermentation on rice straw hemicellulosic hydrolysate, evaluation and optimization of enzyme production, modeling, overview [Gurpilhares 2006]
pH optimum in Meyerozyma guilliermondii: 7.5 (assay at) [Gurpilhares 2006]
Temperature optimum in Meyerozyma guilliermondii: 30 °C (assay at) [Gurpilhares 2006]
Purification in Meyerozyma guilliermondii: aqueous two-phase system with K2HPO4/NaH2PO4 phosphate buffer and polyethylene glycol 400, 1000, or 1500 [Gurpilhares 2015]
Application in Meyerozyma guilliermondii: evaluation and optimization of enzyme production in Candida guilliermondii, modeling, overview [Gurpilhares 2006]
Names used in Meyerozyma guilliermondii: G6PD [Gurpilhares 2006, Gurpilhares 2015]; beta-D-glucose-6-phosphate;NADP oxido-reductase [Gurpilhares 2015]; glucose-6-phosphate dehydrogenase [Gurpilhares 2015]

Protein in Gallus gallus: studied in [Ciftci 2008]
Cofactors in Gallus gallus: NADP+ [Ciftci 2008]
Inhibitors (-) in Gallus gallus: ceftriaxone (strongly inhibits) [Ciftci 2008]; lidocaine (strongly inhibits) [Ciftci 2008]; meloksikam (strongly inhibits) [Ciftci 2008]; metamizol (strongly inhibits) [Ciftci 2008]; prilocaine (strongly inhibits) [Ciftci 2008]
IC50 in Gallus gallus: 0.0012 mM for meloksikam [Ciftci 2008]; 0.33 mM for ceftriaxone [Ciftci 2008]; 0.57 mM for metamizol [Ciftci 2008]; 1.54 mM for lidocaine [Ciftci 2008]; 28.17 mM for prilocaine [Ciftci 2008]
Source tissue in Gallus gallus: erythrocyte [Ciftci 2008]
Purification in Gallus gallus: by affinity chromatography, at 4°C, 5343fold with a yield of 52% [Ciftci 2008]
Names used in Gallus gallus: D-glucose-6-phosphate: NADP+ oxidoreductase [Ciftci 2008]

Protein in Coriandrum sativum: studied in [Demir 2004]
Substrates and products in Coriandrum sativum: D-glucose 6-phosphate + NADP+ -> D-glucono-1,5-lactone 6-phosphate + NADPH + H+ [Demir 2004]
Cofactors in Coriandrum sativum: NADP+ [Demir 2004]
KM in Coriandrum sativum: 0.026 mM for D-glucose 6-phosphate (pH 8.5, 30°C) [Demir 2004]; 0.116 mM for NADP+ (pH 8.5, 30°C) [Demir 2004]
Specific activity in Coriandrum sativum: 1.83 µmol/min/mg (purified enzyme) [Demir 2004]
Source tissue in Coriandrum sativum: leaf [Demir 2004]
Subunits in Coriandrum sativum: monomer (1 x 74400, SDS-PAGE) [Demir 2004]
Molecular weight in Coriandrum sativum: 73200 Da (gel filtration) [Demir 2004]
pH optimum in Coriandrum sativum: 8.5 [Demir 2004]
Temperature optimum in Coriandrum sativum: 30 °C [Demir 2004]
Purification in Coriandrum sativum: 74fold by ammonium sulfate precipitation and DEAE ion exchange chromatography [Demir 2004]
Names used in Coriandrum sativum: G6PD [Demir 2004]; glucose-6-phosphate dehydrogenase [Demir 2004]

Protein in Petroselinum crispum: studied in [Coban 2002]
Substrates and products in Petroselinum crispum: D-glucose 6-phosphate + NADP+ -> D-glucono-1,5-lactone 6-phosphate + NADPH + H+ [Coban 2002]
Inhibitors (-) in Petroselinum crispum: effects of streptomycin sulfate and tetracyclin antibiotics [Coban 2002]
KM in Petroselinum crispum: kinetics [Coban 2002]
Specific activity in Petroselinum crispum: 2.15 µmol/min/mg (purified enzyme) [Coban 2002]
Source tissue in Petroselinum crispum: leaf [Coban 2002]
Subunits in Petroselinum crispum: monomer (1 x 79300, SDS-PAGE) [Coban 2002]
Molecular weight in Petroselinum crispum: 77600 Da (gel filtration) [Coban 2002]
pH optimum in Petroselinum crispum: 8 [Coban 2002]
Temperature optimum in Petroselinum crispum: 60 °C [Coban 2002]
pH stability in Petroselinum crispum: 6 (optimally stable at) [Coban 2002]
Purification in Petroselinum crispum: 58fold from leaves by ammonium sulfate precipitation and DEAE ion exchange chromatography [Coban 2002]
Names used in Petroselinum crispum: G6PD [Coban 2002]; glucose-6-phosphate dehydrogenase [Coban 2002]

Protein in Lentilactobacillus buchneri: studied in [Kawai 1979]
Inhibitors (-) in Lentilactobacillus buchneri: Blue dextran [Kawai 1979]; Cd2+ [Kawai 1979]; Cu2+ [Kawai 1979]; Hg2+ [Kawai 1979]; Zn2+ [Kawai 1979]
Subunits in Lentilactobacillus buchneri: tetramer (4 * 60000, SDS-PAGE) [Kawai 1979]
Molecular weight in Lentilactobacillus buchneri: 60000 Da (4 * 60000, SDS-PAGE) [Kawai 1979]; 240000 Da (gel filtration) [Kawai 1979]
pH optimum in Lentilactobacillus buchneri: 7 [Kawai 1979]
Temperature optimum in Lentilactobacillus buchneri: 40 °C [Kawai 1979]
pH stability in Lentilactobacillus buchneri: 3-10 (stable) [Kawai 1979]
Thermal stability in Lentilactobacillus buchneri: 55 °C (completely inactivated in 15 min) [Kawai 1979]

References:
[Engel 1969] Engel, H.J.; Domschke, W.; Alberti, M.; Domagk, G.F. Protein structure and enzymatic activity. II. Purification and properties of a crystalline glucose-6-phosphate dehydrogenase from Candida utilis (1969), Biochim. Biophys. Acta, 191, 509-516.
[Chilla 1973] Chilla, R.; Doering, K.M.; Domagk, F.; Rippa, M. A simplified procedure for the isolation of a highly active crystalline glucose-6-phosphate dehydrogenase from Candida utilis (1973), Arch. Biochem. Biophys., 159, 235-239.
[Scott 1975] Scott, W.A. Glucose-6-phosphate dehydrogenase from Neurospora crassa (1975), Methods Enzymol., 41, 177-182.
[Domagk 1975] Domagk, G.F.; Chilla, R. Glucose-6-phosphate dehydrogenase from Candida utilia (1975), Methods Enzymol., 41, 205-208.
[Kato 1979] Kato, N.; Sahm, H.; Schutte, H.; Wagner, F. Purification and properties of glucose-6-phosphate dehydrogenase and 6-phosphogluconate dehydrogenase from a methanol-utilizing yeast, Candida boidinii (1979), Biochim. Biophys. Acta, 566, 1-11.
[Kawai 1979] Kawai, K.; Eguchi, Y. Properties of Lactobacillus glucose 6-phosphate dehydrogenase (1979), J. Ferment. Technol., 57, 369-371.
[Fickenscher 1986] Fickenscher, K.; Scheibe, R. Purification and properties of the cytoplasmic glucose-6-phosphate dehydrogenase from pea leaves (1986), Arch. Biochem. Biophys., 247, 393-402.
[Niehaus 1994] Niehaus, W.G.; Mallett, T.C. Purification and characterization of glucose-6-phosphate dehydrogenase from Cryptococcus neoformans: identification as "nothing dehydrogenase" (1994), Arch. Biochem. Biophys., 313, 304-309.
[Cho 1990] Cho, S.W.; Joshi, J.G. Characterization of glucose-6-phosphate dehydrogenase isozymes from human and pig brain (1990), Neuroscience, 38, 819-828.
[Iyer 2002] Iyer, R.B.; Wang, J.; Bachas, L.G. Cloning, expression, and characterization of the gsdA gene encoding thermophilic glucose-6-phosphate dehydrogenase from Aquifex aeolicus (2002), Extremophiles, 6, 283-289.
[Yilmaz 2003] Yilmaz, H.; Ciftci, M.; Beydemir, S.; Bakan, E.; Kufrevioglu, O.I. Purification and properties of glucose 6-phosphate dehydrogenase from turkey erythrocytes (2003), Indian J. Biochem. Biophys., 40, 62-65.
[Demir 2004] Demir, H.; Beydemir, S.; Ciftci, M.; Kufrevioglu, O.I. Purification and properties of glucose 6-phosphate dehydrogenase from coriander (Coriandrum sativum) leaves (2004), J. Food Biochem., 28, 155-168.
[Hauschild 2003] Hauschild, R.; von Schaewen, A. Differential regulation of glucose-6-phosphate dehydrogenase isoenzyme activities in potato (2003), Plant Physiol., 133, 47-62.
[Coban 2002] Coban, T.A.; Ciftci, M.; Kufrevioglu, O.I. Purification and investigation of some kinetic properties of glucose-6-phosphate dehydrogenase from parsley (Petroselinum hortense) leaves (2002), Prep. Biochem. Biotechnol., 32, 173-187.
[Corpas 1998] Corpas, F.J.; Barroso, J.B.; Sandalio, L.M.; Distefano, S.; Palma, J.M.; Lupianez, J.A.; del Rio, L.A. A dehydrogenase-mediated recycling system of NADPH in plant peroxisomes (1998), Biochem. J., 330, 777-784.
[Gurpilhares 2006] Gurpilhares, D.B.; Pessoa, A.; Roberto, I.C. Glucose-6-phosphate dehydrogenase and xylitol production by Candida guilliermondii FTI 20037 using statistical experimental design (2006), Process Biochem., 41, 631-637.
[Holmes 1970] Holmes, P.K.; Levinson, H.S. Thermal stimulation of Bacillus megaterium glucose-6-phosphate dehydrogenase (1970), Biochem. Biophys. Res. Commun., 38, 143-148.
[Palop 1998] Palop, A.; Rutherford, G.C.; Marquis, R.E. Inactivation of enzymes within spores of Bacillus megaterium ATCC 19213 by hydroperoxides (1998), Can. J. Microbiol., 44, 465-470.
[Ciftci 2007] Ciftci, M.; Turkoglu, V.; Coban, T.A. Effects of some drugs on hepatic glucose 6-phosphate dehydrogenase activity in Lake Van fish (Chalcalburnus tarischii pallas, 1811) (2007), J. Hazard. Mater., 143, 415-418.
[Rendon 2008] Rendon, J.L.; Del Arenal, I.P.; Guevara-Flores, A.; Mendoza-Hernandez, G.; Pardo, J.P. Glucose 6-phosphate dehydrogenase from larval Taenia crassiceps (cysticerci): purification and properties (2008), Parasitol. Res., 102, 1351-1357.
[Ciftci 2008] Ciftci, M.; Beydemir, S.; Ekinci, D. Effects of some drugs on enzymatic activity of glucose 6-phosphate dehydrogenase from chicken erythrocytes in vitro (2008), Asian J. Chem., 20, 2189-2196.
[Scharte 2009] Scharte, J.; Schoen, H.; Tjaden, Z.; Weis, E.; von Schaewen, A. Isoenzyme replacement of glucose-6-phosphate dehydrogenase in the cytosol improves stress tolerance in plants (2009), Proc. Natl. Acad. Sci. USA, 106, 8061-8066.
[Ferrara 2013] Ferrara, M.; Guerriero, G.; Cardi, M.; Esposito, S. Purification and biochemical characterisation of a glucose-6-phosphate dehydrogenase from the psychrophilic green alga Koliella antarctica (2013), Extremophiles, 17, 53-62.
[Gurpilhares 2015] Gurpilhares, D.B.; Pessoa, A.; Roberto, I.C. Process integration for the disruption of Candida guilliermondii cultivated in rice straw hydrolysate and recovery of glucose-6-phosphate dehydrogenase by aqueous two-phase systems (2015), Appl. Biochem. Biotechnol., 176, 1596-1612.